Candidate Homo sapiens genes, from OCR of the figure and alias matching: MALT1, MYD88, IRAK4, IRAK1, MT-CO2, TRAF6

Caption: Predicted pathway illustrated that IL1B and MALT1 were significantly upregulated in the NF-kappa B signalling pathway.
Paper: Sarcodia suieae acetyl-xylogalactan regulate RAW 264.7 macrophage NF-kappa B activation and IL-1 beta cytokine production in macrophage polarization. Tsung-Meng Wu, et al. Sci Rep. 2019;9:19627. PMC6927982, F7
Pathway figure: Predicted pathway illustrated that IL1B and MALT1 were significantly upregulated in the NF-kappa B signalling pathway
